Trit1 (MGI:MGI:1914216)
Organism: Mus musculus
Type: Gene Ontology causal activity model

Other statements:
- Trit1 (located in mitochondrion) [PMID 18614015]